Chemokine Signaling Pathway from the KEGG database (ID: mmu04062) overlaid with log2 fold change values for genes differentially expressed between DBA/2 and C57BL/6 at day 14
Factors regulated by interferon gamma and hypoxia-inducible factor 1A contribute to responses that protect mice from Coccidioides immitis infection. Christopher H Woelk, et al. BMC Microbiol. 2012;12:218-218. PMC3528620, F4

Chemokine Signaling Pathway from the KEGG database (ID: mmu04062) overlaid with log2 fold change values for genes differentially expressed between DBA/2 and C57BL/6 at day 14. The scale for log2 fold change values is indicated at the bottom of the pathway diagram, where red shading indicates greater expression in DBA/2 compared to C57BL/6 mice and blue shading represents lesser expression. Genes not differentially expressed, i.e., with a fold change between −2 and +2 (log2 fold change between −1 and +1) are depicted in white.

Text mining of the figure suggests these Homo sapiens genes: PRKCE, PRKCZ, RHOA
